Data on one enzyme class from the literature (BRENDA) (part 6 of 8)
Reaction and mechanism in Rattus norvegicus: tetradecanoyl-CoA + an N-terminal-glycyl-[protein] = CoA + an N-terminal-N-tetradecanoylglycyl-[protein] (N-myristoylation follows an ordered bi bi reaction mechanism in which myristoyl-CoA first binds to the NMT molecule inducing a conformational change and thus allowing for substrate binding followed by a direct nucleophilic addition-elimination reaction and the sequential release of CoA and the myristoyl-peptide) [Kumar 2011]
Natural substrates and products in Rattus norvegicus: the enzyme catalyzes the cotranslational irreversible addition of a fatty acyl moiety to the N-terminus of proteins [Charavaryamath 2009]; tetradecanoyl-CoA + glycylpeptide -> CoA + N-tetradecanoyl-glycylpeptide [Charavaryamath 2009]; tetradecanoyl-CoA + glycylpeptide -> CoA + N-tetradecanoylglycylpeptide (covalent attachment of the myristoyl group, generally to the N-terminal glycine residue of proteins. N-myristoylation occurs absolutely on an exposed N-terminal glycine and on a general consesus motif of GXXXS/T, where X is any amino acid) [Kumar 2011]
Substrates and products in Rattus norvegicus: myristoyl-CoA + glycylpeptide -> N-myristoylglycylpeptide + CoA (substrate specificity) [Towler 1988a, Glover 1988, Towler 1988b]; myristoyl-CoA + glycylpeptide -> N-myristoylglycylpeptide + CoA (specific for Gly at N-terminus) [Towler 1988a, McIlhinney 1990, Towler 1988b]; myristoyl-CoA + glycylpeptide -> N-myristoylglycylpeptide + CoA (p60src-derived peptides) [Towler 1988a, McIlhinney 1990, Glover 1988]; myristoyl-CoA + glycylpeptide -> N-myristoylglycylpeptide + CoA [McIlhenney 1992, Boutin 1991, McIlhinney 1989, Raju 1998c, McIlhinney 1998, Pasha 2005]; myristoyl-CoA + Gly-Asn-Ala-Ala-Ala-Ala-Arg-Arg -> N-myristoyl-Gly-Asn-Ala-Ala-Ala-Ala-Arg-Arg + CoA [Boutin 1991]; myristoyl-CoA + cAMP-dependent protein kinase-derived peptide -> N-myristoylated cAMP-dependent protein kinase-derived peptide + CoA [McIlhinney 1990, McIlhinney 1989]; myristoyl-CoA + glycylpeptide -> N-myristoylglycylpeptide + CoA (cAMP-dependent protein kinase-derived peptide) [McIlhinney 1990]; myristoyl-CoA + p60src-derived peptide -> N-myristoylated p60src-derived peptide + CoA [McIlhinney 1990, McIlhinney 1989, Glover 1988]; palmitoyl-CoA + glycylpeptide -> N-palmitoylglycylpeptide + CoA (no activity) [McIlhinney 1990, Glover 1988]; lauroyl-CoA + glycylpeptide -> N-lauroylglycylpeptide + CoA [Glover 1988]; myristoleoyl-CoA + glycylpeptide -> N-myristoleoylglycylpeptide + CoA [Glover 1988]; n-decanoyl-CoA + glycylpeptide -> N-decanoylglycylpeptide + CoA [Glover 1988]; myristoyl-CoA + GAQLSTLSRV -> myristoylglycyl-AQLSTLSRV + CoA [Rioux 2006]; tetradecanoyl-CoA + glycylpeptide -> CoA + N-tetradecanoylglycylpeptide [Kumar 2011]
Activators (+) in Rattus norvegicus: deoxycholate (2% w/v, activation by pretreatment) [Boutin 1991]
Inhibitors (-) in Rattus norvegicus: inhibitory peptides [Glover 1988]; N-Myristoylglycylpeptides [Glover 1988]; palmitoyl-CoA [Glover 1988]; enolase [Shrivastav 2005]; protein NIP71 (protein from bovine brain) [Shrivastav 2005]
KM in Rattus norvegicus: 0.06 mM for p60src-derived peptide [McIlhinney 1990]; 0.1 mM for cAMP-dependent protein kinase-derived peptide [McIlhinney 1990]; 0.02 mM for p60src-derived peptide [Glover 1988]; 0.117 mM for cAMP-dependent protein kinase-derived peptide [Glover 1988]
Specific activity in Rattus norvegicus: 0.0000019 µmol/min/mg (microsomes from brain) [Boutin 1991]; 0.0000029 µmol/min/mg [McIlhinney 1989]; 0.00076 µmol/min/mg (partially purified enzyme) [Towler 1988b]
Function in Rattus norvegicus: evolution (N-myristoyltransferase is an ubiquitously distributed enzyme and belongs to the GCN5 acetyltransferase superfamily. NMT exists as a single copy gene in lower eukaryotes, whereas in higher eukaryotes, two genes encoding for the two isoforms of NMT have been identified. The NMT1 isoform is homologous to the NMT from lower eukaryotes) [Kumar 2011]; physiological function (isozyme NMT1 is essential for growth and development, during which rapid cellular proliferation is required, in a variety of organisms. NMT1 is also reported to be elevated in many cancerous states, which also involve rapid cellular growth, albeit in an unwanted and uncontrolled manner. During the co-translational protein myristoylation, the initiator methionine at the N-terminus is removed by methionine aminopeptidase thus allowing the exposure of a glycine residue on an available myristoylation site. Myristoylation increases protein lipophilicity and controls the functioning of proteins by targeting them to specific localizations, promoting specific protein-protein and protein-lipid interactions and ligand-induced conformational changes. Roles of NMT in leukocytic differentiation processes and the roles of NMT1 in neutrophil apoptosis) [Kumar 2011]
Expression in Rattus norvegicus: up-regulated (lipopolysaccharides increase the enzyme expression in lungs) [Charavaryamath 2009]
Localisation in Rattus norvegicus: membrane [Towler 1988a, Glover 1988, Selvakumar 2005]; microsome [Boutin 1991]; cytosol [McIlhinney 1990, McIlhinney 1989, Glover 1988]
Source tissue in Rattus norvegicus: liver [Towler 1988a, Boutin 1991, Towler 1988b, Selvakumar 2005, Selvakumar 2007b]; brain [McIlhenney 1992, Boutin 1991, McIlhinney 1989, Glover 1988, McIlhinney 1998, Selvakumar 2005]; brain (distribution in the brain) [McIlhinney 1990]; gut (low activity) [McIlhinney 1989]; heart (low activity) [McIlhinney 1989, Glover 1988]; kidney (low activity) [McIlhinney 1989]; liver (low activity) [McIlhinney 1989, Glover 1988]; lung (low activity) [McIlhinney 1989]; intestine (small) [Glover 1988]; kidney [Glover 1988]; lung [Glover 1988]; skeletal muscle (low activity) [Glover 1988]; 2 different splicing variants occur in rat tissues, the 62 kDa variant is abundant in most tissues, the 42 kDa variant occurs in brain and stomach [McIlhinney 1998]; stomach [McIlhinney 1998]; colonic cancer cell [Shrivastav 2005, Kumar 2011]; myocardium (increased in the myocardium of ischemia-reperfusion rat model myocardium. Rats with mild or no detectable Parkinson syndrome features on rotenone show slight but insignificantly increased activity. Rats with moderately severe Parkinson syndrome features have higher level of NMT activity, which is borderline significant compared to controls. Rats with severe PS features had the highest NMT activity which is significantly greater compared to controls and to the rats with equivocal or no motor slowing) [Pasha 2005]; blood vessel (wall) [Charavaryamath 2009]; epithelium (airway) [Charavaryamath 2009]; lung (septa and alveolar macrophages) [Charavaryamath 2009]; macrophage (alveolar) [Charavaryamath 2009]; bone marrow cell (NMT activity is observed to be 5fold higher in bone marrow cells from rats with colonic cancer than in controls, and shows also differential localization) [Kumar 2011]; leukocyte [Kumar 2011]; macrophage [Kumar 2011]; in rats with colonic tumors, NMT1 expression and activity are significantly elevated in peripheral blood mononuclear cells and bone marrow cells compared with those in normal rats [Kumar 2011]; neutrophil [Kumar 2011]; peripheral blood mononuclear cell (NMT activity is observed to be 3fold higher in peripheral blood mononuclear cells from rats with colonic cancer than in controls, and shows also differential localization) [Kumar 2011]
Subunits in Rattus norvegicus: monomer (1 * 55000, SDS-PAGE) [Towler 1988a, McIlhenney 1992]; monomer (1 * 62000-63000, splice variant 1, SDS-PAGE) [McIlhinney 1998]; monomer (1 * 48000, splice variant 2, SDS-PAGE) [McIlhinney 1998]; NMT consists of saddle-shaped beta-sheet flanked by alpha helices and exhibits a pseudo twofold symmetry with regions corresponding to the N- and C-terminal portions of the enzyme. The N-terminal half forms the myristoyl-CoA-binding site, whereas the C-terminal half forms the major portion of the peptide-binding site [Kumar 2011]
Molecular weight in Rattus norvegicus: 55000 Da [Towler 1988a]; 55000 Da (gel filtration) [McIlhenney 1992]; 48000 Da (1 * 48000, splice variant 2, SDS-PAGE) [McIlhinney 1998]
pH optimum in Rattus norvegicus: 7.5 (assay at) [McIlhenney 1992]; 7-7.5 [Glover 1988]; 7.8 (assay at) [Charavaryamath 2009]
Temperature optimum in Rattus norvegicus: 30 °C (assay at) [Charavaryamath 2009]
Thermal stability in Rattus norvegicus: 100 °C (inactivation) [Glover 1988]
Cloning in Rattus norvegicus: expression in COS-7 cells [Rioux 2006]
Purification in Rattus norvegicus: partially [Towler 1988b]
Reaction and mechanism in Mus musculus: tetradecanoyl-CoA + an N-terminal-glycyl-[protein] = CoA + an N-terminal-N-tetradecanoylglycyl-[protein] (N-myristoylation follows an ordered bi bi reaction mechanism in which myristoyl-CoA first binds to the NMT molecule inducing a conformational change and thus allowing for substrate binding followed by a direct nucleophilic addition-elimination reaction and the sequential release of CoA and the myristoyl-peptide) [Kumar 2011]
Natural substrates and products in Mus musculus: myristoyl-CoA + glycylpeptide -> N-myristoylglycylpeptide + CoA (specific for Gly at N-terminus) [Paige 1989]; myristoyl-CoA + glycylpeptide -> N-myristoylglycylpeptide + CoA (diverse protein substrates, protein biosynthesis) [Paige 1989]; myristoyl-CoA + glycylpeptide -> N-myristoylglycylpeptide + CoA (N-myristoyltransferase 1 is not essential for the viability of mammalian cells but is required for development, likely because it is the principal N-myristoyltransferase in early embryogenesis) [Yang 2005]; isozyme NMT1 catalyzes myristoylation of various proteins crucial in signal transduction, cellular transformation, and oncogenesis [Shrivastav 2008]; isozyme NMT2 catalyzes myristoylation of various proteins crucial in signal transduction, cellular transformation, and oncogenesis [Shrivastav 2008]; tetradecanoyl-CoA + glycyl-pp60cSrc -> CoA + N-tetradecanoyl-glycyl-pp60cSrc (i.e. myristoyl-CoA) [Shrivastav 2008]; tetradecanoyl-CoA + glycyl-pp60c Src -> CoA + N-tetradecanoyl-glycyl-pp60c Src (i.e. myristoyl-CoA) [Shrivastav 2008]; tetradecanoyl-CoA + glycylpeptide -> CoA + N-tetradecanoylglycylpeptide (covalent attachment of the myristoyl group, generally to the N-terminal glycine residue of proteins. N-myristoylation occurs absolutely on an exposed N-terminal glycine and on a general consesus motif of GXXXS/T, where X is any amino acid) [Kumar 2011]
Substrates and products in Mus musculus: myristoyl-CoA + glycylpeptide -> N-myristoylglycylpeptide + CoA (substrate specificity) [Towler 1988a, Towler 1987b]; myristoyl-CoA + Gly-Asn-Ala-Ala-Ala-Ala-Arg-Arg -> N-myristoyl-Gly-Asn-Ala-Ala-Ala-Ala-Arg-Arg + CoA [Boutin 1991, Paige 1989, Towler 1987b]; myristoyl-CoA + Gly-Asn-Ala-Ala-Ala-Arg-Arg -> N-myristoyl-Gly-Asn-Ala-Ala-Ala-Arg-Arg + CoA [Boutin 1991]; myristoyl-CoA + Gly-Gln-Thr-Val-Thr-Thr-Pro-Leu -> N-myristoyl-Gly-Gln-Thr-Val-Thr-Thr-Pro-Leu + CoA [Boutin 1991]; myristoyl-CoA + Gly-Ser-Ser-Lys-Pro-Lys-Asp-Lys-Asp-Pro -> N-myristoyl-Gly-Ser-Ser-Lys-Pro-Lys-Asp-Lys-Asp-Pro + CoA [Boutin 1991]; myristoyl-CoA + glycylpeptide -> N-myristoylglycylpeptide + CoA [Boutin 1991, Paige 1990, Paige 1989, Giang 1998]; myristoyl-CoA + glycylpeptide -> N-myristoylglycylpeptide + CoA (overview peptides and proteins) [Towler 1987b]; tetradecanoyl-CoA + glycylpeptide -> CoA + N-tetradecanoylglycylpeptide [Kumar 2011]
Activators (+) in Mus musculus: deoxycholate (2% w/v, activation by pretreatment) [Boutin 1991]; Triton 770 (2% w/v, activation by pretreatment) [Boutin 1991]
Inhibitors (-) in Mus musculus: 1-Bromo-2-fluorotetradecane [Paige 1990]; 1-O-Acetyl-2-fluorotetradecane [Paige 1990]; 2-Bromomyristic acid [Paige 1990]; 2-bromomyristoyl-CoA [Paige 1990]; 2-Fluoromyristic acid [Paige 1990]; 2-fluoromyristoyl-CoA [Paige 1990]; 2-Fluorotetradecan-1-ol [Paige 1990]; 2-Hydroxymyristic acid [Paige 1990]; 2-hydroxymyristoyl-CoA [Paige 1990]; S-(2-Oxo)-pentadecyl-CoA (strong) [Paige 1990]; no inhibition by 10 mM EDTA [Paige 1989]; heat shock cognate protein 70 (involved in NMT1 regulation, overview; involved in NMT1 regulation, overview) [Shrivastav 2008]
Ki in Mus musculus: 0.045 mM for 2-hydroxymyristoyl-CoA [Paige 1990]; 0.1 mM for 2-Bromomyristic acid [Paige 1990]; 0.2 mM for 2-Hydroxymyristic acid [Paige 1990]; 0.2 mM for 2-fluoromyristoyl-CoA [Paige 1990]; 0.45 mM for 2-bromomyristoyl-CoA [Paige 1990]
KM in Mus musculus: 0.033 mM for Gly-Ser-Ser-Lys-Pro-Lys-Asp-Lys-Asp-Pro [Boutin 1991]; 0.17 mM for Gly-Gln-Thr-Val-Thr-Thr-Pro-Leu [Boutin 1991]; 0.33 mM for Gly-Asn-Ala-Ala-Ala-Arg-Arg [Boutin 1991]
Specific activity in Mus musculus: 0.0000021 µmol/min/mg (microsomes from leukemia cell line L1210) [Boutin 1991]; 0.0000076 µmol/min/mg (microsomes from liver) [Boutin 1991]; assay method [Paige 1989]
Function in Mus musculus: malfunction (enzyme knockout leads to defective myelopoesis) [Shrivastav 2008]; physiological function (NMT1 is required in the development of monocytic lineage and essential for the early development of mouse embryo) [Shrivastav 2008]; evolution (N-myristoyltransferase is an ubiquitously distributed enzyme and belongs to the GCN5 acetyltransferase superfamily. NMT exists as a single copy gene in lower eukaryotes, whereas in higher eukaryotes, two genes encoding for the two isoforms of NMT have been identified. The NMT1 isoform is homologous to the NMT from lower eukaryotes) [Kumar 2011]; malfunction (NMT2 is not able to rescue N-myristoylation of proteins for the proper development of the embryos in NMT1-/- mice knockouts, the embryos die during early embryogenesis. Bone marrow cells taken from wild-type and heterozygous Nmt1-deficient mice and cultured in the presence of mouse macrophage colony-stimulating factor for differentiation into monocytes/macrophages develop in a different manner, overview) [Kumar 2011]; physiological function (isozyme NMT1 is essential for growth and development, during which rapid cellular proliferation is required, in a variety of organisms. NMT1 is also reported to be elevated in many cancerous states, which also involve rapid cellular growth, albeit in an unwanted and uncontrolled manner. During the co-translational protein myristoylation, the initiator methionine at the N-terminus is removed by methionine aminopeptidase thus allowing the exposure of a glycine residue on an available myristoylation site. Myristoylation increases protein lipophilicity and controls the functioning of proteins by targeting them to specific localizations, promoting specific protein-protein and protein-lipid interactions and ligand-induced conformational changes. Roles of NMT in leukocytic differentiation processes and the roles of NMT1 in neutrophil apoptosis) [Kumar 2011]; physiological function (membrane protein calnexin interacts with N-myristoyltransferase 1 at the endoplasmic reticulum. NMT activity is not affected by presence of absence of calnexin) [Dudek 2015]
Localisation in Mus musculus: membrane [Towler 1988a, Paige 1989]; microsome [Boutin 1991]; cytosol [Paige 1989]; cytosol (predominantly) [Shrivastav 2008]; endoplasmic reticulum (enzyme interacts with calnexin at the endoplasmic reticulum) [Dudek 2015]
Source tissue in Mus musculus: liver [Towler 1988a, Boutin 1991, Selvakumar 2005]; brain [Boutin 1991, Paige 1990, Paige 1989]; L-1210 cell (leukemic cell line) [Boutin 1991]; BC3H1 cell [Towler 1987b]; embryo (N-myristoyltransferase 1 is not essential for the viability of mammalian cells but is required for development, likely because it is the principal N-myristoyltransferase in early embryogenesis) [Yang 2005]; bone marrow cell [Shrivastav 2008]; embryonic stem cell [Shrivastav 2008]; bone marrow cell (bone marrow cells taken from wild-type and heterozygous Nmt1-deficient mice and cultured in the presence of mouse macrophage colony-stimulating factor for differentiation into monocytes/macrophages develop in a different manner, overview) [Kumar 2011]; leukocyte [Kumar 2011]; macrophage [Kumar 2011]; neutrophil [Kumar 2011]; peripheral blood mononuclear cell [Kumar 2011]; fibroblast [Dudek 2015]
Variants in Mus musculus: enzyme knockout leads to defective myelopoesis, NMT1 knockout in U-937 cells leads to defective monocytic differentiation. Suppressed macrophage colony forming units are observed in M-CSF-stimulated bone marrow cells from heterozygous Nmt1-deficient mice, while homozygous Nmt1-deficient mouse embryonic stem cells show a drastic reduction of macrophages when stimulated to differentiate by M-CSF [Shrivastav 2008]
Subunits in Mus musculus: NMT consists of saddle-shaped beta-sheet flanked by alpha helices and exhibits a pseudo twofold symmetry with regions corresponding to the N- and C-terminal portions of the enzyme. The N-terminal half forms the myristoyl-CoA-binding site, whereas the C-terminal half forms the major portion of the peptide-binding site [Kumar 2011]
Molecular weight in Mus musculus: amino acid sequence alignment and comparison, isoforms 1 and 2 [Giang 1998]
pH optimum in Mus musculus: 7.8 (assay at) [Paige 1990, Paige 1989]; 7.5 (assay at) [Giang 1998]; 7.4 (assay at) [Shrivastav 2008]
Temperature optimum in Mus musculus: 30 °C (assay at) [Paige 1989, Shrivastav 2008]; 25 °C (assay at) [Giang 1998]
Storage in Mus musculus: -100°C, 20 mM Tris/HCl buffer, pH 7.1, 1 mM EDTA, 1 mM DTT, 25% glycerol [Paige 1989]
Cloning in Mus musculus: overexpression in COS-7 cell, isoform 1 [Giang 1998]; overexpression in COS-7 cell, isoform 2 [Giang 1998]
Purification in Mus musculus: partially [Paige 1989]
Reaction and mechanism in Plasmodium falciparum: tetradecanoyl-CoA + an N-terminal-glycyl-[protein] = CoA + an N-terminal-N-tetradecanoylglycyl-[protein] (myristoylation by NMT proceeds via an ordered bi-bi reaction mechanism in which binding of myristoyl-CoA generates a second binding pocket for the docking of the substrate protein. The myristate group from myristoyl-CoA is then transferred to the N-terminal glycine of the bound protein in a nucleophilic addition-elimination reaction. This is followed by stepwise release, first of the free CoA and then the N-myristoylated protein) [Bowyer 2008]
Substrates and products in Plasmodium falciparum: tetradecanoyl-CoA + GLYASKLA -> CoA + N-tetradecanoyl-GLYASKLA (i.e. myristoyl-CoA) [Bowyer 2008]; active site structure, overview [Sheng 2009]; tetradecanoyl-CoA + glycylpeptide -> CoA + N-tetradecanoyl-glycylpeptide (i.e. myristoyl-CoA, the enzyme attaches the fatty acid to a glycine at the N-terminus of a number of eukaryotic cellular and viral proteins) [Sheng 2009]; myristoyl-CoA + peptide CAP5.5 -> CoA + N-myristoyl-peptide CAP5.5 (N-myristoylation of the synthetic peptide CAP5.5, derived from the N-terminus of the Trypanosoma brucei CAP5.5 protein) [Bell 2012]
Inhibitors (-) in Plasmodium falciparum: (1R,3S)-N-[2-[(cyclopentylcarbonyl)amino]-1,3-benzothiazol-6-yl]-3-[(naphthalen-2-ylmethyl)amino]cyclohexanecarboxamide [Bowyer 2008]; (4S,5aS,12aS)-2-carbamoyl-4-(dimethylamino)-3,10,12,12a-tetrahydroxy-6-methylidene-1,11-dioxo-1,4,4a,5,5a,6,11,12a-octahydrotetracen-5-yl acetate [Bowyer 2008]; 1-hydroxy-2-[(1-methylethyl)amino]ethyl 2,6-dihydroxybenzoate [Bowyer 2008]; 2-(diethylamino)ethyl 2-[(cyclohexylcarbonyl)amino]-1,3-benzothiazole-6-carboxylate [Bowyer 2008]; 2-([[4-(aminomethyl)cyclohexyl]carbonyl]amino)-N,N-dimethyl-1,3-benzothiazole-6-carboxamide [Bowyer 2008, Sheng 2009]; 2-[([(1R,3S)-3-[(1-benzofuran-6-ylmethyl)amino]cyclohexyl]carbonyl)amino]-N,N-dimethyl-1,3-benzothiazole-6-carboxamide [Bowyer 2008]; 2-[([(1R,3S)-3-[(1H-indol-6-ylmethyl)amino]cyclohexyl]acetyl)amino]-N,N-dimethyl-1,3-benzothiazole-6-carboxamide [Bowyer 2008]; 3,3'-[(3-carboxy-4-oxocyclohexa-2,5-dien-1-ylidene)methanediyl]bis(6-hydroxybenzoic acid) [Bowyer 2008, Sheng 2009]; 3-([3-methyl-2-[(2,3,4-trifluorophenoxy)methyl]-1-benzofuran-4-yl]oxy)-N-(pyridin-3-ylmethyl)propan-1-amine [Bowyer 2008]; 4-(4,5-dihydroxy-9-methyl-3-oxo-1,3,3a,4,9,9a-hexahydronaphtho[2,3-c]furan-1-yl)-2,5,6-trihydroxycyclohexa-2,4-diene-1-carboxamide [Bowyer 2008]; cis-4-[(naphthalen-2-ylmethyl)amino]-N-(6-pyridin-2-yl-1,3-benzothiazol-2-yl)cyclohexanecarboxamide [Bowyer 2008, Sheng 2009]; cis-N-(6-fluoro-1,3-benzothiazol-2-yl)-4-[(naphthalen-2-ylmethyl)amino]cyclohexanecarboxamide [Bowyer 2008, Sheng 2009]; cis-N-1,3-benzothiazol-2-yl-4-[(naphthalen-2-ylmethyl)amino]cyclohexanecarboxamide [Bowyer 2008, Sheng 2009]; ethyl 3-methyl-4-[3-[(pyridin-3-ylmethyl)amino]propoxy]-1-benzofuran-2-carboxylate [Bowyer 2008]; inhibitor design and development, overview [Bowyer 2008]; N-([4-[5-(2-methyl-1H-imidazol-1-yl)pentyl]phenyl]acetyl)-L-seryl-N-(2-cyclohexylethyl)-L-lysinamide [Bowyer 2008]; N-[(1R)-1-[3-(3-aminopropyl)-4-(2-cyclohexylethoxy)benzyl]-2-hydroxyethyl]-2-[4-[4-(2-methyl-1H-imidazol-1-yl)butyl]phenyl]acetamide [Bowyer 2008]; S-(2-oxo)pentadecyl-CoA [Bowyer 2008]; 2-([[(1R,3S)-3-[[(5-chloro-7-methylnaphthalen-2-yl)methyl]amino]cyclohexyl]acetyl]amino)-N,N-dimethyl-1,3-benzothiazole-6-carboxamide [Sheng 2009]; 2-[([(1R,3S)-3-[(1-benzofuran-5-ylmethyl)amino]cyclohexyl]acetyl)amino]-N,N-dimethyl-1,3-benzothiazole-6-carboxamide [Sheng 2009]; 2-[([(1R,3S)-3-[(1-benzofuran-6-ylmethyl)amino]cyclohexyl]acetyl)amino]-N,N-dimethyl-1,3-benzothiazole-6-carboxamide [Sheng 2009]
Inhibitors (-) in Plasmodium falciparum: 2-[([(1R,3S)-3-[(1H-indol-5-ylmethyl)amino]cyclohexyl]acetyl)amino]-N,N-dimethyl-1,3-benzothiazole-6-carboxamide [Sheng 2009]; 4-(4,5-dihydroxy-9-methyl-3-oxo-1,3,3a,4,9,9a-hexahydronaphtho[2,3-c]furan-1-yl)-2,5-dihydroxybenzamide [Sheng 2009]; binding mode, structure-activity relationship and selectivity of inhibitors, overview. The enzyme is a target for rational inhibitor design, modelling of inhibitor docking, overview [Sheng 2009]; (2S)-N-(2-cyclohexylethyl)-2-[[N-([3-[4-(2-methyl-1H-imidazol-1-yl)butyl]phenyl]acetyl)-L-seryl]amino]heptanamide [Bell 2012]; (3R)-3-amino-4-(4-chlorophenyl)-1-[(3R,4S)-3-(hydroxymethyl)-4-(4-methoxyphenyl)pyrrolidin-1-yl]butan-1-one [Bell 2012]; (3R)-3-amino-4-(4-chlorophenyl)-1-[(3S,4R)-3-(4-chlorophenyl)-4-(hydroxymethyl)pyrrolidin-1-yl]butan-1-one [Bell 2012]; 1-(5-chloro-2-[[2-(dimethylamino)ethyl]amino]pyrimidin-4-yl)-N-(2,4-difluorobenzyl)azetidine-3-carboxamide [Bell 2012]; 1-(5-chloro-2-[[2-(dimethylamino)ethyl]amino]pyrimidin-4-yl)-N-[(5-methylpyrazin-2-yl)methyl]azetidine-3-carboxamide [Bell 2012]; 2-(4-fluorophenyl)-N-[3-(piperidin-4-yl)-1H-indol-5-yl]acetamide [Bell 2012]; 2-([[trans-4-(aminomethyl)cyclohexyl]carbonyl]amino)-N,N-dimethyl-1,3-benzothiazole-6-carboxamide [Bell 2012]; 3-(methyl[6-methyl-2-[methyl(1-methylpiperidin-4-yl)amino]thieno[3,2-d]pyrimidin-4-yl]amino)propanenitrile [Bell 2012]; 5-chloro-2-[[4-(3,5-difluorophenyl)piperidin-1-yl]methyl]-1-methyl-1H-benzimidazole [Bell 2012]; development of specific anti-protozoan inhibitors against NMT, specificity over the human isozymes, component screening, structure-activity relationships, overview [Bell 2012]; N,N-dimethyl-1-[5-(2-methylphenyl)-1H-indazol-3-yl]methanamine [Bell 2012]; N-[(3R)-1-(N-methylglycyl)pyrrolidin-3-yl]-2-(trifluoromethyl)benzamide [Bell 2012]; N-[[3'-(6,7-dihydro[1,3]thiazolo[5,4-c]pyridin-5(4H)-ylmethyl)biphenyl-3-yl]methyl]-2-(pyridin-3-yl)ethanamine [Bell 2012]; [4-[3-(benzylamino)propoxy]-3-methyl-1-benzofuran-2-yl](1-methyl-1H-imidazol-2-yl)methanone [Bell 2012]; N-(10-aminodecanoyl)-L-seryl-N-(2-cyclohexylethyl)-L-lysinamide (peptidomimetic inhibitor) [Olaleye 2014]; 4-[(2-[5-[(1,3,5-trimethyl-1H-pyrazol-4-yl)methyl]-1,3,4-oxadiazol-2-yl]-1-benzothiophen-3-yl)oxy]piperidine (selective and high affinity inhibitor, pKi value 8.10) [Garcia 2020]; 2D and 3D quantitative structure-activity relationship (QSAR) studies on a series of benzothiophene derivatives as Plasmodium falciparum NMT and human NMT inhibitors. The polar interactions (electrostatic and hydrogen-bonding properties) as the major molecular features that affected the inhibitory activity and selectivity [Garcia 2020]
Inhibitors (-) in Plasmodium falciparum: ethyl 4-(ethylsulfanyl)-6-([6-[(piperidin-4-yl)amino]pyridin-3-yl]methoxy)quinoline-3-carboxylate [Goncalves 2017]; ethyl 4-(ethylsulfanyl)-6-[(6-[[(3R)-pyrrolidin-3-yl]amino]pyridin-3-yl)methoxy]quinoline-3-carboxylate [Goncalves 2017]; ethyl 4-(ethylsulfanyl)-6-[[6-(piperazin-1-yl)pyridin-3-yl]methoxy]quinoline-3-carboxylate [Goncalves 2017]; ethyl 4-[(2-cyanoethyl)sulfanyl]-6-[[6-(piperazin-1-yl)pyridin-3-yl]methoxy]quinoline-3-carboxylate [Goncalves 2017]; ethyl 6-(benzyloxy)-4-(ethylsulfanyl)quinoline-3-carboxylate [Goncalves 2017]; ethyl 6-([6-[(2-aminoethyl)amino]pyridin-3-yl]methoxy)-4-(ethylsulfanyl)quinoline-3-carboxylate [Goncalves 2017]; ethyl 6-([6-[(3-aminopropyl)amino]pyridin-3-yl]methoxy)-4-(ethylsulfanyl)quinoline-3-carboxylate [Goncalves 2017]
Ki in Plasmodium falciparum: 0.00015 mM for ethyl 6-([6-[(3-aminopropyl)amino]pyridin-3-yl]methoxy)-4-(ethylsulfanyl)quinoline-3-carboxylate (pH not specified in the publication, temperature not specified in the publication) [Goncalves 2017]; 0.00024 mM for ethyl 4-(ethylsulfanyl)-6-[[6-(piperazin-1-yl)pyridin-3-yl]methoxy]quinoline-3-carboxylate (pH not specified in the publication, temperature not specified in the publication) [Goncalves 2017]; 0.0004 mM for ethyl 4-(ethylsulfanyl)-6-([6-[(piperidin-4-yl)amino]pyridin-3-yl]methoxy)quinoline-3-carboxylate (pH not specified in the publication, temperature not specified in the publication) [Goncalves 2017]; 0.00067 mM for ethyl 6-(benzyloxy)-4-(ethylsulfanyl)quinoline-3-carboxylate (pH not specified in the publication, temperature not specified in the publication) [Goncalves 2017]; 0.00096 mM for ethyl 4-(ethylsulfanyl)-6-[(6-[[(3R)-pyrrolidin-3-yl]amino]pyridin-3-yl)methoxy]quinoline-3-carboxylate (pH not specified in the publication, temperature not specified in the publication) [Goncalves 2017]; 0.00125 mM for ethyl 6-([6-[(2-aminoethyl)amino]pyridin-3-yl]methoxy)-4-(ethylsulfanyl)quinoline-3-carboxylate (pH not specified in the publication, temperature not specified in the publication) [Goncalves 2017]; 0.00331 mM for ethyl 4-[(2-cyanoethyl)sulfanyl]-6-[[6-(piperazin-1-yl)pyridin-3-yl]methoxy]quinoline-3-carboxylate (pH not specified in the publication, temperature not specified in the publication) [Goncalves 2017]
IC50 in Plasmodium falciparum: IC50 values of different inhibitors, overview [Bell 2012]; 0.0243 mM for N-(10-aminodecanoyl)-L-seryl-N-(2-cyclohexylethyl)-L-lysinamide (pH not specified in the publication, temperature not specified in the publication) [Olaleye 2014]
Localisation in Plasmodium falciparum: cytosol [Sheng 2009]
Subunits in Plasmodium falciparum: three-dimensional model formation using the cyrstal structure and homology modeling method, and energy minimization and molecular dynamics simulations [Sheng 2009]
pH optimum in Plasmodium falciparum: 7.4 (assay at) [Bell 2012]
Cloning in Plasmodium falciparum: sequence comparisons [Bell 2012]
Application in Plasmodium falciparum: drug development (the enzyme is a drug target) [Bowyer 2008]

Enzyme: EC 2.3.1.97: glycylpeptide N-tetradecanoyltransferase.
Protein in Rattus norvegicus: studied in [Towler 1988a, McIlhenney 1992, Boutin 1991, McIlhinney 1990, McIlhinney 1989, Glover 1988, Towler 1988b, Raju 1998c, Shrivastav 2005, Selvakumar 2005, Pasha 2005]; 2 different splice variants [McIlhinney 1998]; Nmt2 (Q700Q7), Nmt1 (Q8K1Q0) [Rioux 2006]; Nmt1 (Q8K1Q0) [Selvakumar 2007b]; male sprague-dawley rats [Charavaryamath 2009]; isozymes NMT1 and NMT2 [Kumar 2011]
Names used in Rattus norvegicus: NMT [Towler 1988a, McIlhenney 1992, Boutin 1991, McIlhinney 1989, Towler 1988b, Raju 1998c, McIlhinney 1998, Selvakumar 2005, Charavaryamath 2009, Kumar 2011]; myristoyl-CoA:protein N-myristoyltransferase [Pasha 2005]; myristoyl-CoA: protein N-myristoyltransferase [Rioux 2006]; NMT1 [Rioux 2006, Kumar 2011]; NMT2 [Rioux 2006, Kumar 2011]; glycylpeptide N-tetradecanoyltransferase 1 [Selvakumar 2007b]; myristoyl-CoA:protein N-myristoyltransferase 1 [Selvakumar 2007b]; myristoyltransferase [Selvakumar 2007b]; NMT 1 [Selvakumar 2007b]; peptide N-myristoyltransferase 1 [Selvakumar 2007b]; type I N-myristoyltransferase [Selvakumar 2007b]; N-myristoyltransferase [Charavaryamath 2009, Kumar 2011]
Protein in Mus musculus: studied in [Towler 1988a, Boutin 1991, Paige 1990, Paige 1989, Towler 1987b, Yang 2005, Selvakumar 2005, Dudek 2015]; Nmt1 (O70310), Nmt2 (O70311) (Nmt1 (O70310): isoform NMT-1; Nmt2 (O70311): isoform NMT-2) [Giang 1998]; Nmt1 (O70310), Nmt2 (O70311) (Nmt1 (O70310): NMT1; isozyme NMT1; Nmt2 (O70311): NMT2; isozyme NMT2) [Shrivastav 2008]; isozymes NMT1 and NMT2 [Kumar 2011]
Names used in Mus musculus: NMT [Towler 1988a, Boutin 1991, Paige 1990, Paige 1989, Towler 1987b, Giang 1998, Selvakumar 2005, Shrivastav 2008, Kumar 2011]; N-myristoyltransferase 1 [Yang 2005, Shrivastav 2008]; NMT1 [Shrivastav 2008, Kumar 2011]; NMT2 [Shrivastav 2008, Kumar 2011]; N-myristoyltransferase [Kumar 2011]
Protein in Plasmodium falciparum: studied in [Bowyer 2008, Olaleye 2014, Garcia 2020, Goncalves 2017]; NMT (Q9U419) [Sheng 2009]; NMT (Q8ILW6) [Bell 2012]
Names used in Plasmodium falciparum: myristoyl-CoA:protein N-myristoyltransferase [Bowyer 2008, Sheng 2009]; N-myristoyltransferase [Bowyer 2008, Sheng 2009, Bell 2012]; NMT [Bowyer 2008, Sheng 2009, Bell 2012]

References:
[Towler 1988a] Towler, D.A.; Gordon, J.I.; Adams, S.P.; Glaser, L. The biology and enzymology of eukaryotic protein acylation (1988), Annu. Rev. Biochem., 57, 69-99.
[McIlhenney 1992] McIlhenney, R.A.J.; McGlone, K. Characterization of the myristoyl CoA:glycylpeptide N-myristoyl transferase from rat and bovine brain (1992), Biochem. Soc. Trans., 20, 341S.
[Boutin 1991] Boutin, J.A.; Clarenc, J.P.; Ferry, G.; Ernould, A.P.; Remond, G.; Vincent, M.; Atassi, G. N-myristoyl-transferase activity in cancer cells. Solubilization, specificity and enzymatic inhibition of a N-myristoyl transferase from L1210 microsomes (1991), Eur. J. Biochem., 201, 257-263.
[Paige 1990] Paige, L.A.; Zheng, G.Q.; DeFrees, S.A.; Cassady, J.M.; Geahlen, R.L. Metabolic activation of 2-substituted derivatives of myristic acid to form potent inhibitors of myristoyl CoA:protein N-myristoyltransferase (1990), Biochemistry, 29, 10566-10573.
[McIlhinney 1990] McIlhinney, R.A.J.; McGlone, K. Characterisation of a myristoyl CoA:glycylpeptide N-myristoyl transferase activity in rat brain: subcellular and regional distribution (1990), J. Neurochem., 54, 110-117.
[Paige 1989] Paige, L.A.; Chafin, D.R.; Cassady, J.M.; Geahlen, R.L. Detection of myristoyl CoA:protein N-myristoyltransferase activity by ion-exchange chromatography (1989), Anal. Biochem., 181, 254-258.
[McIlhinney 1989] McIlhinney, R.A.J.; McGlone, K. Characterization, regional and subcellular distribution of an N-myristoyl-CoA:glycyltransferase activity in rat brain (1989), Biochem. Soc. Trans., 17, 888-889.
[Glover 1988] Glover, C.J.; Goddard, C.; Felsted, R.L. N-myristoylation of p60src. Identification of a myristoyl-CoA:glycylpeptide N-myristoyltransferase in rat tissues (1988), Biochem. J., 250, 485-491.
[Towler 1987b] Towler, D.A.; Eubanks, S.R.; Towery, D.S.; Adams, S.P.; Glaser, L. Amino-terminal processing of proteins by N-myristoylation. Substrate specificity of N-myristoyl transferase (1987), J. Biol. Chem., 262, 1030-1036.
[Towler 1988b] Towler, D.A.; Adams, S.P.; Eubanks, S.R.; Towery, D.S.; Jackson-Machelski, E.; Glaser, L.; Gordon, J.I. Myristoyl CoA: protein N-myristoyltransferase activities from rat liver and yeast possess overlapping yet distinct peptide substrate specificities (1988), J. Biol. Chem., 263, 1784-1790.
[Giang 1998] Giang, D.K.; Cravatt, B.F. A second mammalian N-myristoyltransferase (1998), J. Biol. Chem., 273, 6595-6598.
[Raju 1998c] Raju, R.V.S.; Datla, R.S.S.; Warrington, R.C.; Sharma, R.K. Effects of L-histidine and its structural analogs on human N-myristoyltransferase activity and importance of EEVEH amino acid sequence for enzyme activity (1998), Biochemistry, 37, 14928-14936.
[McIlhinney 1998] McIlhinney, R.A.; Young, K.; Egerton, M.; Camble, R.; White, A.; Soloviev, M. Characterization of human and rat brain myristoyl-CoA:protein N-myristoyltransferase: evidence for an alternative splice variant of the enzyme (1998), Biochem. J., 333, 491-495.
[Shrivastav 2005] Shrivastav, A.; Selvakumar, P.; Bajaj, G.; Lu, Y.; Dimmock, J.R.; Sharma, R.K. Regulation of N-myristoyltransferase by novel inhibitor proteins (2005), Cell Biochem. Biophys., 43, 189-202.
[Yang 2005] Yang, S.H.; Shrivastav, A.; Kosinski, C.; Sharma, R.K.; Chen, M.H.; Berthiaume, L.G.; Peters, L.L.; Chuang, P.T.; Young, S.G.; Bergo, M.O. N-myristoyltransferase 1 is essential in early mouse development (2005), J. Biol. Chem., 280, 18990-18995.
[Selvakumar 2005] Selvakumar, P.; Lakshmikuttyamma, A.; Charavaryamath, C.; Singh, B.; Tuchek, J.; Sharma, R.K. Expression of myristoyltransferase and its interacting proteins in epilepsy (2005), Biochem. Biophys. Res. Commun., 335, 1132-1139.
[Pasha 2005] Pasha, M.K.; Sharma, R.K.; Rajput, A.H. Increased myocardial N-myristoyltransferase activity in rotenone model of Parkinsonism (2005), Int. J. Mol. Med., 15, 987-991.
[Rioux 2006] Rioux, V.; Beauchamp, E.; Pedrono, F.; Daval, S.; Molle, D.; Catheline, D.; Legrand, P. Identification and characterization of recombinant and native rat myristoyl-CoA: protein N-myristoyltransferases (2006), Mol. Cell. Biochem., 286, 161-170.
[Selvakumar 2007b] Selvakumar, P.; Lakshmikuttyamma, A.; Shrivastav, A.; Das, S.B.; Dimmock, J.R.; Sharma, R.K. Potential role of N-myristoyltransferase in cancer (2007), Prog. Lipid Res., 46, 1-36.
[Bowyer 2008] Bowyer, P.; Tate, E.; Leatherbarrow, R.; Holder, A.; Smith, D.; Brown, K. N-myristoyltransferase: A prospective drug target for protozoan parasites (2008), ChemMedChem, 3, 402-408.
[Charavaryamath 2009] Charavaryamath, C.; Lemieux, H.; Singh Suri, S.; Selvakumar, P.; Sharma, R.K.; Singh, B. Expression and activities of N-myristoyltransferase and calcineurin in normal and inflamed lungs (2009), Exp. Lung Res., 35, 729-747.
[Sheng 2009] Sheng, C.; Ji, H.; Miao, Z.; Che, X.; Yao, J.; Wang, W.; Dong, G.; Guo, W.; Lue, J.; Zhang, W. Homology modeling and molecular dynamics simulation of N-myristoyltransferase from protozoan parasites: active site characterization and insights into rational inhibitor design (2009), J. Comput. Aided Mol. Des., 23, 375-389.
[Shrivastav 2008] Shrivastav, A.; Varma, S.; Lawman, Z.; Yang, S.H.; Ritchie, S.A.; Bonham, K.; Singh, S.M.; Saxena, A.; Sharma, R.K. Requirement of N-myristoyltransferase 1 in the development of monocytic lineage (2008), J. Immunol., 180, 1019-1028.
[Kumar 2011] Kumar, S.; Singh, B.; Dimmock, J.R.; Sharma, R.K. N-myristoyltransferase in the leukocytic development processes (2011), Cell Tissue Res., 345, 203-211.
[Bell 2012] Bell, A.S.; Mills, J.E.; Williams, G.P.; Brannigan, J.A.; Wilkinson, A.J.; Parkinson, T.; Leatherbarrow, R.J.; Tate, E.W.; Holder, A.A.; Smith, D.F. Selective inhibitors of protozoan protein N-myristoyltransferases as starting points for tropical disease medicinal chemistry programs (2012), PLoS Negl. Trop. Dis., 6, e1625.
[Dudek 2015] Dudek, E.; Millott, R.; Liu, W.X.; Beauchamp, E.; Berthiaume, L.G.; Michalak, M. N-myristoyltransferase 1 interacts with calnexin at the endoplasmic reticulum (2015), Biochem. Biophys. Res. Commun., 468, 889-893.
[Olaleye 2014] Olaleye, T.O.; Brannigan, J.A.; Roberts, S.M.; Leatherbarrow, R.J.; Wilkinson, A.J.; Tate, E.W. Peptidomimetic inhibitors of N-myristoyltransferase from human malaria and leishmaniasis parasites (2014), Org. Biomol. Chem., 12, 8132-8137.
[Garcia 2020] Garcia, M.; de Oliveira, A.; Bueno, R.; Nogueira, V.; de Souza, G.; Guido, R. QSAR studies on benzothiophene derivatives as Plasmodium falciparum N-myristoyltransferase inhibitors Molecular insights into affinity and selectivity (2020), Drug Dev. Res., 2020, 1-21 .
[Goncalves 2017] Goncalves, V.; Brannigan, J.; Laporte, A.; Bell, A.; Roberts, S.; Wilkinson, A.; Leatherbarrow, R.; Tate, E. Structure-guided optimization of quinoline inhibitors of Plasmodium N-myristoyltransferase (2017), MedChemComm, 8, 191-197 .